L-homocysteine biosynthesis in Gloeobacter violaceus (strain ATCC 29082 / PCC 7421)

Class: Amino-acid biosynthesis

Sub-pathway: L-homocysteine from S-adenosyl-L-homocysteine
Step 1 of 1: Adenosylhomocysteinase, gene ahcY (glr3183), UniProt Q7NGI6, EC 3.13.2.1
  S-adenosyl-L-homocysteine + H2O = L-homocysteine + adenosine [RHEA:21708]
  Cofactors: NAD(+)
  Location: Cytoplasm
  Function: May play a key role in the regulation of the intracellular concentration of adenosylhomocysteine.
  Evidence for the pathway: by sequence model
